# MAPK1
Type: protein
Organism: Homo sapiens
Identifier: P28482
Protein name: Mitogen-activated protein kinase 1

Targets:
MAPK1 up-regulates MAP3K5 (indirect). PMID 16709866
MAPK1 up-regulates SLC2A4 (indirect). PMID 20231899
MAPK1 down-regulates MAPK14 (indirect). PMID 18481201, PMID 11842088
MAPK1 up-regulates ABI1 by phosphorylation at Ser225, Ser183, Ser222. PMID 21419341
MAPK1 up-regulates the activity of AEBP1 by phosphorylation at Thr621. PMID 15654748
MAPK1 up-regulates the activity of ALOX5 by phosphorylation at Ser664, Ser272. PMID 12670876
MAPK1 up-regulates ARHGEF2 by phosphorylation at Thr679. PMID 19261619
MAPK1 up-regulates the activity of ASB2 by phosphorylation at Ser371. PMID 24044920
MAPK1 up-regulates ATF2 by phosphorylation at Thr69, Thr71. PMID 20068231, PMID 12110590
MAPK1 stabilizes BCL2 by phosphorylation at Thr56, Ser70, Thr74, Ser87. PMID 10669763, PMID 10677502
MAPK1 up-regulates the activity of BCL3 by phosphorylation at Ser122, Ser454. PMID 28689659
MAPK1 up-regulates BMF by phosphorylation at Ser77, Ser74. PMID 22258404
MAPK1 up-regulates CAD by phosphorylation at Thr456. PMID 15890648
MAPK1 up-regulates CAPN2 by phosphorylation at Ser50. PMID 14993287
MAPK1 up-regulates CDK2 by phosphorylation at Thr160; target in CyclinE/CDK2. PMID 12359725
MAPK1 up-regulates CDKN1B by phosphorylation at Ser10, Ser178. PMID 10831586
MAPK1 up-regulates CEBPB by phosphorylation at Thr235. PMID 19723873
MAPK1 up-regulates CIITA by phosphorylation at Ser280. PMID 15210796, PMID 18245089
MAPK1 up-regulates the activity of CITED2 by phosphorylation at Thr175, Ser85, Thr166. PMID 23082118
MAPK1 up-regulates the activity of CPEB4 by phosphorylation. PMID 27802129
MAPK1 up-regulates CSNK2A1 by phosphorylation at Ser362, Thr360. PMID 19941816
MAPK1 up-regulates CTTN by phosphorylation at Ser405, Ser418. PMID 21079800, PMID 20444238
MAPK1 up-regulates CyclinE/CDK2 (complex) by phosphorylation. PMID 12359725
MAPK1 up-regulates DAPK1 by phosphorylation at Ser734. PMID 15616583
MAPK1 up-regulates DUSP1 by phosphorylation at Ser359, Ser364. PMID 10617468
MAPK1 stabilizes DUSP16 by phosphorylation at Ser446. PMID 15689616
MAPK1 up-regulates the activity of DYRK1B by phosphorylation at Ser421. PMID 26346493
MAPK1 up-regulates EIF2AK2 by phosphorylation at Thr451. PMID 9528799
MAPK1 up-regulates the activity of ELK1 by phosphorylation at Ser383, Ser389, Ser422, Ser324. PMID 7889942
MAPK1 up-regulates ELK1 by phosphorylation at Thr336. PMID 7889942
MAPK1 up-regulates EP300 by phosphorylation at Ser2315, Ser2366, Ser2279. PMID 17623675
MAPK1 stabilizes EPAS1 by phosphorylation at Ser484. PMID 35191554
MAPK1 up-regulates ERF by phosphorylation at Ser161, Ser246, Ser251. PMID 10330152
MAPK1 up-regulates ESR1 by phosphorylation at Ser118, Ser106, Ser104. PMID 17615152, PMID 12466266, PMID 18372406
MAPK1 up-regulates EXOC7 by phosphorylation at Ser250. PMID 22595671
MAPK1 up-regulates the activity of FOS by phosphorylation at Thr331, Ser362, Thr325, Ser374, Thr232; target modified by phosphorylation:Ser374;Ser362. PMID 16055710, PMID 12972619, PMID 7816602
MAPK1 up-regulates the activity of GAB1 by phosphorylation at Ser381, Thr312, Ser567, Ser454, Ser551, Thr476. PMID 15379552
MAPK1 up-regulates GAB2 by phosphorylation at Ser623. PMID 15356145
MAPK1 up-regulates the activity of GLI1 by phosphorylation at Ser116, Ser102, Ser130. PMID 35831023
MAPK1 up-regulates GRB10 by phosphorylation at Ser476, Ser150. PMID 15952796
MAPK1 up-regulates GTF2I by phosphorylation at Ser668, Ser674. PMID 10648599
MAPK1 up-regulates HIF1A by phosphorylation at Ser643, Ser641. PMID 18519666
MAPK1 up-regulates IER3 by phosphorylation at Thr18. PMID 12356731
MAPK1 up-regulates IL16 by phosphorylation at Ser845. PMID 14768064
MAPK1 up-regulates the activity of IRX2 by phosphorylation at Ser46, Ser64. PMID 15133517
MAPK1 up-regulates the activity of JUN by phosphorylation. PMID 23616010
MAPK1 up-regulates JUND by phosphorylation at Ser100. PMID 22327296
MAPK1 up-regulates the activity of KCND2 by phosphorylation at Thr602, Ser616, Thr607. PMID 11080179
MAPK1 stabilizes KDM4B by phosphorylation at Thr305, Thr1065, Ser566, Ser352. PMID 28945223
MAPK1 up-regulates KHDRBS1 by phosphorylation at Thr72, Ser58, Thr84. PMID 12478298
MAPK1 up-regulates the activity of LCK by phosphorylation at Ser59. PMID 8618896
MAPK1 up-regulates the activity of LIPE by phosphorylation at Thr891. PMID 11581251
MAPK1 up-regulates LRP6 by phosphorylation. PMID 20974802
MAPK1 up-regulates the activity of MAFA by phosphorylation at Ser14, Ser65. PMID 11416124
MAPK1 up-regulates the activity of MAPK1 by phosphorylation at Thr185, Tyr187. PMID 1712480
MAPK1 up-regulates MAPKAPK2 by phosphorylation at Thr334, Thr222, Ser272. PMID 8846784
MAPK1 up-regulates MAPKAPK5 by phosphorylation at Thr182. PMID 21666810, PMID 9628874
MAPK1 up-regulates MCL1 by phosphorylation at Thr163. PMID 18676833, PMID 12223490
MAPK1 up-regulates MED1 by phosphorylation at Thr1457, Thr1032. PMID 16314496
MAPK1 stabilizes METTL3 by phosphorylation at Ser43, Ser525, Ser50. PMID 33217317
MAPK1 up-regulates MKNK1 by phosphorylation. PMID 9155017
MAPK1 up-regulates MKNK2 by phosphorylation. PMID 9155017
MAPK1 up-regulates the activity of MYC by phosphorylation at Ser62. PMID 8386367
MAPK1 up-regulates the activity of MYLK by phosphorylation. PMID 24116218
MAPK1 up-regulates NCF1 by phosphorylation at Ser345. PMID 16778989
MAPK1 up-regulates NCOA1 by phosphorylation at Ser395, Ser1185, Thr1179. PMID 10660621
MAPK1 up-regulates the activity of NCOA6 by phosphorylation at Ser884. PMID 11773444
MAPK1 up-regulates the activity of NDE1 by phosphorylation at Ser239, Thr215. PMID 12556484
MAPK1 up-regulates the activity of NDEL1 by phosphorylation at Thr245, Thr219. PMID 12556484
MAPK1 up-regulates the activity of NEFH by phosphorylation at Ser518, Ser532, Ser526. PMID 9592082
MAPK1 up-regulates NFATC4 by phosphorylation at Ser676. PMID 15657420
MAPK1 up-regulates NOX5 by phosphorylation at Ser544. PMID 21297032
MAPK1 up-regulates the activity of NR4A1 by phosphorylation at Thr143. PMID 11883936
MAPK1 up-regulates NR4A2 by phosphorylation at Ser126, Thr132. PMID 17681692
MAPK1 up-regulates the activity of NR5A1 by phosphorylation at Ser203. PMID 10230405
MAPK1 up-regulates PARP1 by phosphorylation at Ser372, Thr373. PMID 16627622
MAPK1 up-regulates the activity of PARVA by phosphorylation at Ser4, Ser8. PMID 22955285
MAPK1 up-regulates the activity of PBK by phosphorylation. PMID 35546143
MAPK1 stabilizes PCBP2 by phosphorylation at Ser272, Ser173, Thr213, Ser189. PMID 17475908
MAPK1 up-regulates the activity of PDE4B by phosphorylation at Ser487. PMID 11030732
MAPK1 up-regulates the activity of PDE4B by phosphorylation at Ser659. PMID 11030732
MAPK1 up-regulates PDE4D by phosphorylation. PMID 10828059
MAPK1 up-regulates PFAS by phosphorylation at Thr619. PMID 32485148
MAPK1 up-regulates PITPNM1 by phosphorylation at Thr1223, Thr794. PMID 15125835
MAPK1 up-regulates the activity of PLCB1 by phosphorylation at Ser982. PMID 11287604
MAPK1 up-regulates PML by phosphorylation at Ser527, Ser40, Ser36, Thr28, Ser530, Ser38. PMID 15093545
MAPK1 up-regulates the activity of PPARA by phosphorylation at Ser21, Ser12. PMID 10187842
MAPK1 up-regulates PRDX6 by phosphorylation at Thr177. PMID 19140803
MAPK1 up-regulates the activity of PTPN7 by phosphorylation at Ser93, Thr66. PMID 16226275
MAPK1 up-regulates the activity of PTPRR by phosphorylation at Thr361. PMID 11493009
MAPK1 up-regulates PTTG1 by phosphorylation at Ser165. PMID 10906323
MAPK1 up-regulates the activity of RCAN1 by phosphorylation at Ser167. PMID 12063245
MAPK1 up-regulates RGS19 by phosphorylation at Ser151. PMID 10993892, PMID 15488168
MAPK1 up-regulates RPS3 by phosphorylation at Thr42. PMID 15950189
MAPK1 up-regulates the activity of RPS6K (protein family) by phosphorylation at Ser221, Thr573, Ser363, Ser732, Ser380, Thr359. PMID 9430688, PMID 12832467, PMID 9687510
MAPK1 up-regulates the activity of RPS6KA1 by phosphorylation at Ser380, Ser732, Thr573, Thr359, Ser221, Ser363. PMID 9430688, PMID 9687510, PMID 12832467
MAPK1 up-regulates RPS6KA2 by phosphorylation. PMID 19282669
MAPK1 up-regulates RPS6KA3 by phosphorylation. PMID 19282669
MAPK1 up-regulates RPS6KA5 by phosphorylation at Ser360, Thr581. PMID 15568999, PMID 11940578, PMID 18267068, PMID 9687510
MAPK1 up-regulates the activity of RPS6KA5 by phosphorylation at Ser376. PMID 15568999
MAPK1 up-regulates RPS6KB1 by phosphorylation at Ser434, Thr444, Ser447. PMID 19085255, PMID 11705993, PMID 14967450, PMID 15774499, PMID 7545671, PMID 21035469
MAPK1 up-regulates the activity of RPTOR by phosphorylation at Ser863; target in mTORC1. PMID 21071439
MAPK1 up-regulates the activity of RSPH3 by phosphorylation at Thr243, Thr286. PMID 19684019
MAPK1 up-regulates the activity of RUNX1 by phosphorylation at Ser276, Ser249, Thr273, Ser266. PMID 16046550
MAPK1 up-regulates the activity of SEC16A by phosphorylation. PMID 20548102
MAPK1 up-regulates SLC9A1 by phosphorylation at Ser770. PMID 17209041
MAPK1 up-regulates SMAD2 by phosphorylation at Ser250, Ser255, Thr220, Ser245. PMID 12193595
MAPK1 up-regulates SMAD4 by phosphorylation at Thr277. PMID 12801888
MAPK1 up-regulates SP1 by phosphorylation at Ser59, Thr453, Thr739. PMID 11904305, PMID 19318349
MAPK1 up-regulates SP3 by phosphorylation at Ser73. PMID 17685427
MAPK1 up-regulates SPHK1 by phosphorylation at Ser225. PMID 14532121
MAPK1 up-regulates SPHK2 by phosphorylation at Thr614, Ser387. PMID 17311928
MAPK1 up-regulates SREBF1 by phosphorylation at Ser117. PMID 10915800
MAPK1 up-regulates SREBF2 by phosphorylation at Ser432, Ser455. PMID 14988395
MAPK1 up-regulates STAT5A by phosphorylation at Ser780. PMID 10194762
MAPK1 up-regulates STIM1 by phosphorylation at Ser575. PMID 22298426
MAPK1 stabilizes TAGLN2 by phosphorylation at Ser145. PMID 30041673
MAPK1 up-regulates TH by phosphorylation at Ser62. PMID 7901013
MAPK1 up-regulates the activity of TP53 by phosphorylation at Thr55. PMID 15116093
MAPK1 up-regulates the activity of TP53BP2 by phosphorylation at Ser827. PMID 24312625
MAPK1 up-regulates TPR by phosphorylation at Ser2155, Thr2214, Thr2137, Thr2116. PMID 18794356
MAPK1 up-regulates the quantity of TTN by phosphorylation. PMID 26682816
MAPK1 up-regulates TWIST1 by phosphorylation at Ser68. PMID 21502402
MAPK1 up-regulates the activity of YBX1 by phosphorylation. PMID 19036157
MAPK1 down-regulates AMPH by phosphorylation at Ser295. PMID 15262992
MAPK1 down-regulates the activity of AMPH by phosphorylation at Ser293. PMID 15262992
MAPK1 down-regulates AR by phosphorylation at Ser516. PMID 18511414
MAPK1 down-regulates ARRB1 by phosphorylation at Ser412. PMID 10347142, PMID 15456867, PMID 19153083
MAPK1 down-regulates the activity of ATP1A1 by phosphorylation at Ser16. PMID 14976217
MAPK1 down-regulates the activity of BAD by phosphorylation. PMID 8929531
MAPK1 destabilizes BCL2L11 by phosphorylation at Ser69. PMID 16282323, PMID 15486195
MAPK1 down-regulates BCL6 by phosphorylation at Ser343, Ser333. PMID 9649500
MAPK1 down-regulates the activity of BRAF by phosphorylation at Thr753, Ser151. PMID 16508002, PMID 21478863
MAPK1 down-regulates CALD1 by phosphorylation at Ser789, Ser759. PMID 10514499
MAPK1 down-regulates CASP8 by phosphorylation at Ser387. PMID 24342355
MAPK1 down-regulates the activity of CASP9 by phosphorylation at Thr125. PMID 12792650, PMID 16888006
MAPK1 destabilizes CDKN1A by phosphorylation at Ser130, Thr57. PMID 19364816
MAPK1 down-regulates CEBPA by phosphorylation at Ser21. PMID 14701740
MAPK1 down-regulates CEP55 by phosphorylation at Ser425, Ser428. PMID 16198290
MAPK1 down-regulates CIC by phosphorylation at Ser1409. PMID 21087211
MAPK1 down-regulates CIITA by phosphorylation at Ser288. PMID 15210796, PMID 18245089
MAPK1 down-regulates the activity of CTNND1 by phosphorylation at Thr906. PMID 32010791
MAPK1 down-regulates the activity of DAZAP1 by phosphorylation at Thr315, Thr269. PMID 16848763
MAPK1 down-regulates DUSP1 by phosphorylation at Ser323, Ser296. PMID 16286470
MAPK1 destabilizes DUSP6 by phosphorylation at Ser159, Ser197. PMID 15632084
MAPK1 down-regulates the activity of EGFR by phosphorylation at Thr693. PMID 1651322
MAPK1 down-regulates the activity of EIF4EBP1 by phosphorylation at Ser65, Thr46, Thr37, Ser83, Thr70. PMID 11691836
MAPK1 down-regulates EIF4EBP1 by phosphorylation at Thr45. PMID 11777913
MAPK1 down-regulates ERF by phosphorylation at Thr526. PMID 7588608
MAPK1 down-regulates ESPL1 by phosphorylation at Ser1126. PMID 11747808
MAPK1 down-regulates the activity of ETV3 by phosphorylation at Ser139. PMID 22028470
MAPK1 down-regulates ETV6 by phosphorylation at Ser257, Ser213. PMID 15060146
MAPK1 down-regulates FGFR1 by phosphorylation at Ser777. PMID 23405013
MAPK1 destabilizes FOXO (protein family) by phosphorylation at Ser425, Ser294, Ser344. PMID 18204439
MAPK1 destabilizes FOXO3 by phosphorylation at Ser294, Ser425, Ser344. PMID 18204439
MAPK1 destabilizes GABBR1 by phosphorylation at Thr873, Ser868. PMID 37686242
MAPK1 down-regulates the activity of GJA1 by phosphorylation at Ser255, Ser279, Ser282. PMID 9535909
MAPK1 down-regulates the activity of GORASP1 by phosphorylation at Ser274. PMID 15834132
MAPK1 down-regulates the activity of GSK3B by phosphorylation at Ser9. PMID 28646232
MAPK1 down-regulates GSK3B by phosphorylation at Thr43. PMID 16039586
MAPK1 down-regulates the activity of GSK3B/Axin/APC (complex) by phosphorylation. PMID 28646232
MAPK1 down-regulates the activity of IRS1 by phosphorylation at Ser616, Ser636. PMID 15001544, PMID 12510059
MAPK1 down-regulates IRS1 by phosphorylation at Ser312. PMID 17242212
MAPK1 down-regulates JAK2 by phosphorylation at Ser523. PMID 16705159
MAPK1 down-regulates KLC1 by phosphorylation at Ser460. PMID 21385839
MAPK1 down-regulates LIFR by phosphorylation at Ser1044. PMID 7777512
MAPK1 destabilizes LIMA1 by phosphorylation at Ser604, Ser362. PMID 23188829
MAPK1 down-regulates the activity of LIN28A by phosphorylation at Ser200. PMID 28179426
MAPK1 down-regulates the activity of MAP2K1 by phosphorylation at Thr292, Thr386. PMID 14993270, PMID 10567369
MAPK1 down-regulates the activity of MAPT by phosphorylation at Thr522, Ser519, Ser721. PMID 10737616
MAPK1 down-regulates MBP by phosphorylation at Thr232. PMID 1939237, PMID 16401070
MAPK1 down-regulates the activity of MCRIP1 by phosphorylation at Thr30, Ser21. PMID 25728771
MAPK1 down-regulates the activity of MEK1/2 (protein family) by phosphorylation. PMID 14993270, PMID 10567369
MAPK1 down-regulates MITF by phosphorylation at Ser180. PMID 10673502
MAPK1 down-regulates MRTFA by phosphorylation at Ser454. PMID 18694962, PMID 22139079
MAPK1 down-regulates NOXA1 by phosphorylation at Ser282. PMID 20230789, PMID 20110267
MAPK1 down-regulates the activity of NR2C1 by phosphorylation. PMID 19204783
MAPK1 down-regulates the activity of NR3C1 by phosphorylation at Ser226. PMID 9199329
MAPK1 destabilizes NR3C2 by phosphorylation at Ser287, Ser263, Ser196, Ser227, Ser238, Ser361. PMID 22798426
MAPK1 down-regulates the activity of NUP50 by phosphorylation at Ser315, Ser221. PMID 19767751
MAPK1 down-regulates the activity of PAK1 by phosphorylation at Thr212. PMID 15542607
MAPK1 down-regulates the activity of PAX5 by phosphorylation at Ser189; Ser283. PMID 22593617
MAPK1 down-regulates PCYT1A by phosphorylation at Ser315. PMID 15788406
MAPK1 down-regulates PDE4C by phosphorylation at Ser641. PMID 11030732
MAPK1 down-regulates PDE4D by phosphorylation at Ser579. PMID 10828059
MAPK1 down-regulates PDE4D by phosphorylation at Ser715. PMID 16973330, PMID 10828059, PMID 10022832
MAPK1 down-regulates PGR by phosphorylation at Ser294. PMID 10655479
MAPK1 down-regulates the activity of PHF8 by phosphorylation. PMID 28100697
MAPK1 down-regulates POLR2A by phosphorylation at Ser1944, Ser1864, Ser1626, Ser1899, Ser1951, Ser1724, Ser1927, Ser1766, Ser1892, Ser1787, Ser1654, Ser1696, Ser1920, Ser1717, Ser1913, Ser1934, Ser1619, Ser1871, Ser1738, Ser1882, Ser1675, Ser1647, Ser1668. PMID 14662762
MAPK1 down-regulates POU5F1 by phosphorylation at Ser111. PMID 23024368
MAPK1 destabilizes PPARG by phosphorylation at Ser112. PMID 11733495
MAPK1 down-regulates PPARG by phosphorylation. PMID 18596912
MAPK1 down-regulates PPP2R5C by phosphorylation at Ser337. PMID 16456541
MAPK1 down-regulates the activity of RAF1 by phosphorylation at Ser43, Ser642, Ser289, Ser29, Ser296, Ser301. PMID 15664191
MAPK1 down-regulates RAF1 by phosphorylation. PMID 9922370
MAPK1 down-regulates the activity of RASGRP2 by phosphorylation at Ser394. PMID 27107697
MAPK1 down-regulates RORA by phosphorylation at Thr183. PMID 17512500
MAPK1 destabilizes RUNX1 by phosphorylation at Ser276, Ser266, Ser249, Thr273. PMID 16046550
MAPK1 down-regulates the activity of RXRA by phosphorylation at Thr82, Ser260. PMID 17604322
MAPK1 destabilizes SCNN1B by phosphorylation at Thr615. PMID 11805112
MAPK1 destabilizes SCNN1G by phosphorylation at Thr622. PMID 11805112
MAPK1 down-regulates the activity of SHANK3 by phosphorylation. PMID 30696942
MAPK1 destabilizes SHOC2 by phosphorylation at Thr507. PMID 30865892
MAPK1 down-regulates SMAD1 by phosphorylation at Ser214, Ser195, Ser187. PMID 19914168, PMID 19914161, PMID 9335504
MAPK1 down-regulates the activity of SMAD1 by phosphorylation at Ser206. PMID 19914161, PMID 9335504
MAPK1 down-regulates SMAD2 by phosphorylation. PMID 10197981
MAPK1 down-regulates the activity of SMAD3 by phosphorylation at Thr179, Ser208, Ser204. PMID 10197981, PMID 19914161
MAPK1 down-regulates SMAD3 by phosphorylation at Ser213. PMID 10197981, PMID 19914161, PMID 19914168
MAPK1 down-regulates the activity of SOS1 by phosphorylation at Ser1193, Ser1197, Ser1167, Ser1132, Ser1178. PMID 8816480, PMID 10197981
MAPK1 down-regulates the activity of STAT3 by phosphorylation. PMID 9872331
MAPK1 down-regulates the activity of STK11 by phosphorylation at Ser428. PMID 25846811
MAPK1 down-regulates STMN1 by phosphorylation at Ser38. PMID 20630875
MAPK1 destabilizes TCF3 by phosphorylation at Thr355. PMID 14592976
MAPK1 down-regulates TFCP2 by phosphorylation at Ser291, Ser309. PMID 19237534
MAPK1 down-regulates the activity of TFEB by phosphorylation at Ser142. PMID 21617040
MAPK1 down-regulates the activity of THR (protein family) by phosphorylation. PMID 12809513
MAPK1 down-regulates the activity of THRB by phosphorylation at Ser142. PMID 12809513
MAPK1 down-regulates the activity of TNFRSF1A by phosphorylation at Thr280, Ser274. PMID 11606045
MAPK1 down-regulates TOB1 by phosphorylation at Ser152, Ser154, Ser164. PMID 12050114
MAPK1 down-regulates the activity of TPPP by phosphorylation at Ser160, Ser18. PMID 17693641
MAPK1 down-regulates TSC1 by phosphorylation. PMID 15851026, PMID 17671177
MAPK1 down-regulates the activity of TSC2 by phosphorylation at Ser540. PMID 15851026
MAPK1 down-regulates TSC2 by phosphorylation at Ser664. PMID 15851026
MAPK1 destabilizes TXNIP by phosphorylation at Thr349. PMID 31320475
MAPK1 down-regulates UBTF by phosphorylation at Thr201, Thr117. PMID 11741541
MAPK1 down-regulates the activity of XPO5 by phosphorylation at Ser416, Thr345, Ser497. PMID 27846390
MAPK1 acts, with unknown effect, on AHNAK by phosphorylation at Ser5110, Ser216, Ser5099, Thr694, Thr5794. PMID 22028470
MAPK1 acts, with unknown effect, on AKAP4 by phosphorylation at Thr265. PMID 27901058
MAPK1 acts, with unknown effect, on APBB1 by phosphorylation at Ser347, Ser287, Thr709, Ser175. PMID 14697653
MAPK1 acts, with unknown effect, on ARHGAP26 by phosphorylation at Ser685. PMID 9525907
MAPK1 acts, with unknown effect, on CDC42EP1 by phosphorylation at Ser195, Ser113. PMID 22028470
MAPK1 acts, with unknown effect, on CDC42EP2 by phosphorylation at Ser101. PMID 22028470
MAPK1 acts, with unknown effect, on DDHD1 by phosphorylation at Ser727. PMID 11328814
MAPK1 acts, with unknown effect, on DOCK1 by phosphorylation at Thr1772. PMID 22028470
MAPK1 acts, with unknown effect, on DYNC1I2 by phosphorylation at Ser87. PMID 22028470
MAPK1 acts, with unknown effect, on DYNC1LI1 by phosphorylation at Ser516. PMID 22028470
MAPK1 acts, with unknown effect, on EWSR1 by phosphorylation at Thr79. PMID 19076070
MAPK1 acts, with unknown effect, on GABRR1 by phosphorylation at Thr394, Ser434, Ser435. PMID 12175859
MAPK1 acts, with unknown effect, on GIGYF2 by phosphorylation at Ser30. PMID 22028470
MAPK1 acts, with unknown effect, on GORASP2 by phosphorylation at Thr225. PMID 11408587
MAPK1 acts, with unknown effect, on GRB10 by phosphorylation at Ser418. PMID 15952796
MAPK1 acts, with unknown effect, on HNRNPH1 by phosphorylation at Ser104. PMID 22028470
MAPK1 acts, with unknown effect, on KRT8 by phosphorylation at Ser432. PMID 16554440
MAPK1 acts, with unknown effect, on MBP by phosphorylation at Thr229. PMID 12760422
MAPK1 acts, with unknown effect, on MYB by phosphorylation at Ser532. PMID 8960373
MAPK1 acts, with unknown effect, on MYO9B by phosphorylation at Thr1346. PMID 22028470
MAPK1 acts, with unknown effect, on NID1 by phosphorylation at Ser333. PMID 22028470
MAPK1 acts, with unknown effect, on NUP153 by phosphorylation at Ser529, Thr388. PMID 19767751
MAPK1 acts, with unknown effect, on PDXDC1 by phosphorylation at Thr691. PMID 22028470
MAPK1 acts, with unknown effect, on PLA2G4A by phosphorylation at Ser505. PMID 9468497
MAPK1 acts, with unknown effect, on PPP1R9B by phosphorylation at Ser15. PMID 15728359
MAPK1 acts, with unknown effect, on RAI14 by phosphorylation at Thr249. PMID 22028470
MAPK1 acts, with unknown effect, on RBFOX2 by phosphorylation at Thr7. PMID 22028470
MAPK1 acts, with unknown effect, on RPS3 by phosphorylation at Thr42. PMID 15950189
MAPK1 acts, with unknown effect, on RPTOR by phosphorylation at Ser863, Ser696, Ser8; target in mTORC1. PMID 21071439
MAPK1 acts, with unknown effect, on SMAD3 by phosphorylation at Ser208, Ser204; target in SMAD3/SMAD4. PMID 15241418, PMID 19914168
MAPK1 acts, with unknown effect, on SORBS3 by phosphorylation at Ser530. PMID 15184391
MAPK1 acts, with unknown effect, on STMN3 by phosphorylation at Ser68. PMID 22577147
MAPK1 acts, with unknown effect, on TNKS1BP1 by phosphorylation at Thr131, Thr1032. PMID 22028470
MAPK1 acts, with unknown effect, on UBAP2L by phosphorylation at Thr844. PMID 22028470
MAPK1 acts, with unknown effect, on WWC1 by phosphorylation at Ser548. PMID 24269383
MAPK1 acts, with unknown effect, on ZFP36 by phosphorylation at Ser228. PMID 7768935
MAPK1 acts, with unknown effect, on mTORC1 (complex) by phosphorylation. PMID 21071439
MAPK1 down-regulates PPARG by relocalization. PMID 18596912